Organism: Homo sapiens
Source: CORUM
Cell line: COS-1 cells
Purification: two hybrid; luminiscence technology
Reference: PMID 11792840

Subunits (2):
- NR3C1 (nuclear receptor subfamily 3 group C member 1): Glucocorticoid receptor
- SVIL (supervillin): Supervillin

Complex: NR3C1-SVIL complex
Survillin (SVIL)-modulated transcriptional activities of the glucocorticoid receptor (GR) were shown by a GR reporter gene.
Synonyms: GR-SVIL complex
Functions: nucleus; positive regulation of DNA-templated transcription; cellular response to glucocorticoid stimulus
Drugs: Using luciferase reporter gene experiments in COS-1 cells, it was shown that dexamethasone increases the transactivation activity of the NR3C1-SVIL complex (PMID: 11792840).
